Lactose degradation in Streptococcus pyogenes serotype M2 (strain MGAS10270)

Class: Carbohydrate metabolism

Sub-pathway: D-galactose 6-phosphate and beta-D-glucose from lactose 6-phosphate
Step 1 of 1: 6-phospho-beta-galactosidase, gene lacG (MGAS10270_Spy1701), UniProt Q1JEZ3, EC 3.2.1.85
  a 6-phospho-beta-D-galactoside + H2O = D-galactose 6-phosphate + an alcohol [RHEA:24568]
  Evidence for the pathway: by sequence model
